Pathway figure: Simplified schematic representation of the link between LPS-induced microglial activation, inflammatory mediators, and dopaminergic neurodegeneration
Paper: The Endotoxin-Induced Neuroinflammation Model of Parkinson's Disease. Kemal Ugur Tufekci, et al. Parkinsons Dis. 2011;2011:487450. PMC3034925, F1

Caption: Simplified schematic representation of the link between LPS-induced microglial activation, inflammatory mediators, and dopaminergic neurodegeneration. Microglia respond to pathogens, proinflammatory cytokines, neuronal dysfunction, and cellular debris after injury or necrosis. These cells are at the forefront of the defence mechanisms that could set the conditions for repair or contribute to neuronal damage. Such equilibrium might depend on the expression and function of specific TLRs and how they are activated by endogenous and exogenous ligands and signals. Recognition of such signals lead to transcriptional activation of innate immune genes. Bacterial endotoxin LPS is a potent stimulator of macrophages, monocytes, microglia, and astrocytes causing release of various immunoregulatory and proinflammatory cytokines and free radicals. Neurons do not express functional TLR-4. Thus, LPS does not appear to have a direct effect on neurons, making it an ideal activator to study indirect neuronal injury mediated by microglial activation []. LPS binds to its intermediate receptor CD14 and in concert with TLR4 and accessory adaptor protein MD2 triggers the activation of kinases of various intracellular signaling pathways. The MyD88-dependent cascade initiates NFκB activation through the IKKs and/or the MAPK pathway, leading to the upregulated expression of proinflammatory cytokines (TNFα, IL-1β) and increased production of other inflammatory mediators (NO and PGE2, synthesized by iNOS and COX-2, resp.). These soluble mediators collectively damage nigral dopaminergic neuron. MMP-3 and αSYN released by stressed neurons aggravate microglial activation. Astrocyte, different activation states of microglia, peripheral immune cells, many molecules involved in intracellular signaling pathways, and crosstalk between TLR signaling pathway and NADPH oxidase enzyme system are not shown for the simplicity. Please see text for the abbreviations and the details of TLR signaling pathway.
